Organism: Homo sapiens
Source: DisGeNet, disease

Members (3):
1. PLAT, SERPINC1, VWF

Category: Intracranial Thrombosis